carboxylate reductase
EC 1.2.99.6
Class: Oxidoreductases > Acting on the aldehyde or oxo group of donors > With unknown physiological acceptors
Systematic name: aldehyde:acceptor oxidoreductase
Also called: aldehyde:(acceptor) oxidoreductase

Reaction
* an aldehyde + acceptor + H2O = a carboxylate + reduced acceptor

Reactions in KEGG
* Acetaldehyde + Acceptor + H2O <=> Acetate + Reduced acceptor (R00326)
* Aldehyde + Acceptor + H2O <=> Carboxylate + Reduced acceptor (R00544)
* Aldehyde + Acceptor + H2O <=> Fatty acid + Reduced acceptor (R00638)

Substrates
* aldehyde; acceptor; H2O

Products
* carboxylate; reduced acceptor

Pathways
* Pyruvate metabolism (map00620)

Comment
* Contains bis(tungstenpterin) cofactor, FAD, and iron-sulfur clusters. While the physiological electron acceptor is thought to be ferredoxin, the enzyme from Aromatoleum aromaticum can use benzyl viologen, NAD+, and molecular hydrogen. Unlike some other aldehyde oxidorductases, in the presence of strong reductants this enzyme is able to catalyse the reverse reaction, reducing non-activated acids to aldehydes. cf. EC 1.2.7.5, aldehyde ferredoxin oxidoreductase.

History
* EC 1.2.99.6 created 1992

References
* White H et al. Carboxylic acid reductase: a new tungsten enzyme catalyses the reduction of non-activated carboxylic acids to aldehydes. Eur J Biochem 184:89-96 (1989) PMID:2550230
* Debnar-Daumler C et al. Simultaneous involvement of a tungsten-containing aldehyde:ferredoxin oxidoreductase and a phenylacetaldehyde dehydrogenase in anaerobic phenylalanine metabolism. J Bacteriol 196:483-92 (2014) PMID:24214948
* Schmitt G et al. Adaptations to a Loss-of-Function Mutation in the Betaproteobacterium Aromatoleum aromaticum: Recruitment of Alternative Enzymes for Anaerobic Phenylalanine Degradation. J Bacteriol 199:JB.00383-17 (2017) PMID:28784814
* Arndt F et al. Characterization of an Aldehyde Oxidoreductase From the Mesophilic Bacterium Aromatoleum aromaticum EbN1, a Member of a New Subfamily of Tungsten-Containing Enzymes. Front Microbiol 10:71 (2019) PMID:30766522
* Winiarska A et al. Tungsten Enzyme Using Hydrogen as an Electron Donor to Reduce Carboxylic Acids and NAD(). ACS Catal 12:8707-8717 (2022) PMID:35874620
* Rasbach DA et al. Thallium-technetium subtraction scanning for preoperative localization of adenomas of the parathyroid gland. Surg Gynecol Obstet 163:82-4 (1986) PMID:3726735
